MNXR173407: Bilirubin beta-diglucuronide glucuronosohydrolase

Reaction: 3 AH2 (MNXM1102421) + bilirubin IXalpha bis-beta-D-glucuronoside (MNXM1104084) + 2 H2O (WATER) = D-Urobilinogen (MNXM3249) + 3 A (MNXM35) + 2 beta-D-glucuronate (MNXM728682)
Not balanced or not checked.
Compounds:
- AH2 (MNXM1102421; seedM:cpd11610)
- bilirubin IXalpha bis-beta-D-glucuronoside (MNXM1104084; chebi:58471), C45H50N4O18, charge -2, SMILES C=CC1=C(C)/C(=C\C2=C(C)C(CCC(=O)O[C@@H]3O[C@H](C(=O)[O-])[C@@H](O)[C@H](O)[C@H]3O)=C(CC3=C(CCC(=O)O[C@@H]4O[C@H](C(=O)[O-])[C@@H](O)[C@H](O)[C@H]4O)C(C)=C(/C=C4/NC(=O)C(C)=C4C=C)N3)N2)NC1=O
- H2O (WATER; mnx:WATER), H2O, charge 0, SMILES [H]O[H]
- D-Urobilinogen (MNXM3249; chebi:4260), C33H42N4O6, charge 0, SMILES C=CC1=C(C)C(CC2=C(C)C(CCC(=O)O)=C(CC3=C(CCC(=O)O)C(C)=C(CC4NC(=O)C(C)=C4CC)N3)N2)NC1=O
- A (MNXM35; chebi:13193), H4*, charge 0, SMILES [H][*]([H])([H])[H]
- beta-D-glucuronate (MNXM728682; chebi:85313), C6H9O7, charge -1, SMILES O=C([O-])[C@H]1O[C@@H](O)[C@H](O)[C@@H](O)[C@@H]1O
EC numbers: 1.-.-.-

The same reaction in each source database:
- ModelSEED rxn15504 (Bilirubin beta-diglucuronide glucuronosohydrolase; R04979): 2 H2O + Bilirubin-bisglucuronoside + 3 AH2 = D-Urobilinogen + 2 beta-D-Glucuronic acid + 3 A
